MNXR143802: reaction in the MetaNetX namespace

Reaction: H(+) (MNXM1) + ferribactin (MNXM727040) + O2 (MNXM735438) = dihydropyoverdine I (MNXM819494) + H2O (WATER)
Mass and charge balanced.
EC numbers: 1.14.18

The same reaction in each source database:
- MetaCyc RXN-11129: ferribactin + dioxygen + H+ => dihydropyoverdine I + H2O
